Pathway figure: Glycogen Synthase Kinase-3B Induces Neuronal Cell Death via Direct Phosphorylation of Mixed Lineage Kinase 3
Paper: Glycogen Synthase Kinase-3β Induces Neuronal Cell Death via Direct Phosphorylation of Mixed Lineage Kinase 3. Rajakishore Mishra, et al. J Biol Chem. ;282(42):30393-30405. PMC5323256, FIGURE 8
Automatic matches of the figure's words to Homo sapiens gene names (unchecked): NGF, IGF1, GSK3B

Caption: Removal of the survival agent, NGF, inhibits the PI3K-AKT pathway. AKT inhibition leads to activation of GSK-3β, which in turn phosphorylates its downstream substrate, MLK3 on Ser789 and Ser793. This phosphorylation causes MLK3 activation, finally leading to cell death via JNK activation. On the contrary, survival agents, such as insulin and insulin-like growth factor 1, cause activation of PI3K-AKT pathway. The activated AKT phosphorylates GSK-3βat Ser9 and at the same time also phospho-rylates MLK3 at Ser674. The AKT-mediated phosphorylation of GSK-3β and MLK3 down-regulates their kinase activities, leading to cell survival by attenuating JNK activity.
